Lisadimate (USAN/INN)
KEGG drug D04746

[Properties]
- Formula: C10H13NO4
- Exact mass: 211.0845
- Mol weight: 211.21

[Efficacy]
- Ultraviolet screen

[Cross-references]
- CAS: 136-44-7
- PubChem: 47206565
- LigandBox: D04746
- NIKKAJI: J49.708H
